a globoside Gb3Cer (d18:1(4E)) + UDP-alpha-D-galactose = a globoside GalGb3Cer (d18:1(4E)) + UDP + H(+)
Rhea reaction RHEA:77683

Participants:
- a globoside Gb3Cer (d18:1(4E)) [α-D-galactosyl-(1→4)-β-D-galactosyl-(1→4)-β-D-glucosylceramide]: CHEBI:18313; formula C37H66NO18R, charge 0; SMILES *C(=O)N[C@@H](CO[C@@H]1O[C@H](CO)[C@@H](O[C@@H]2O[C@H](CO)[C@H](O[C@H]3O[C@H](CO)[C@H](O)[C@H](O)[C@H]3O)[C@H](O)[C@H]2O)[C@H](O)[C@H]1O)[C@H](O)/C=C/CCCCCCCCCCCCC
- UDP-alpha-D-galactose [UDP-α-D-galactose(2−)]: CHEBI:66914; formula C15H22N2O17P2, charge -2; SMILES O=c1ccn([C@@H]2O[C@H](COP(=O)([O-])OP(=O)([O-])O[C@H]3O[C@H](CO)[C@H](O)[C@H](O)[C@H]3O)[C@@H](O)[C@H]2O)c(=O)[nH]1
- a globoside GalGb3Cer (d18:1(4E)) [α-D-Gal-(1→3)-α-D-Gal-(1→4)-β-D-Gal-(1→4)-β-D-Glc-(1↔1')-N- acylsphingosine]: CHEBI:140745; formula C43H76NO23R, charge 0; SMILES *C(=O)N[C@@H](CO[C@@H]1O[C@H](CO)[C@@H](O[C@@H]2O[C@H](CO)[C@H](O[C@H]3O[C@H](CO)[C@H](O)[C@H](O[C@H]4O[C@H](CO)[C@H](O)[C@H](O)[C@H]4O)[C@H]3O)[C@H](O)[C@H]2O)[C@H](O)[C@H]1O)[C@H](O)/C=C/CCCCCCCCCCCCC
- UDP [UDP(3−)]: CHEBI:58223; formula C9H11N2O12P2, charge -3; SMILES O=c1ccn([C@@H]2O[C@H](COP(=O)([O-])OP(=O)([O-])[O-])[C@@H](O)[C@H]2O)c(=O)[nH]1
- H(+) [hydron]: CHEBI:15378; formula H, charge 1; SMILES [H+]
Reaction SMILES (left to right): *C(=O)N[C@@H](CO[C@@H]1O[C@H](CO)[C@@H](O[C@@H]2O[C@H](CO)[C@H](O[C@H]3O[C@H](CO)[C@H](O)[C@H](O)[C@H]3O)[C@H](O)[C@H]2O)[C@H](O)[C@H]1O)[C@H](O)/C=C/CCCCCCCCCCCCC.O=C1C=CN([C@@H]2O[C@H](COP(=O)([O-])OP(=O)([O-])O[C@H]3O[C@H](CO)[C@H](O)[C@H](O)[C@H]3O)[C@@H](O)[C@H]2O)C(=O)N1>>*C(=O)N[C@@H](CO[C@@H]1O[C@H](CO)[C@@H](O[C@@H]2O[C@H](CO)[C@H](O[C@H]3O[C@H](CO)[C@H](O)[C@H](O[C@H]4O[C@H](CO)[C@H](O)[C@H](O)[C@H]4O)[C@H]3O)[C@H](O)[C@H]2O)[C@H](O)[C@H]1O)[C@H](O)/C=C/CCCCCCCCCCCCC.O=C1C=CN([C@@H]2O[C@H](COP(=O)([O-])OP(=O)([O-])[O-])[C@@H](O)[C@H]2O)C(=O)N1.[H+]
Status: approved, chemically balanced.
Specific form of: a globoside Gb3Cer + UDP-alpha-D-galactose = a globoside GalGb3Cer + UDP + H(+) (RHEA:56740)

Literature: PMID:10854427
